Candidate Homo sapiens genes, from OCR of the figure and alias matching: RIOK3, LTV1, RIOK2, NOB1

Caption: Red crosses display domains or entire proteins that are present in vertebrates, but have been lost from flatworms, including RIOK-3. The top part of the figure displays gene loss in a simplified representation of the tumour necrosis factor (TNF) pathway. The tumour necrosis factor receptor-1 (TNF-R1) is conserved among flatworms, but lacks death domains (DDs) that interact with the signalling molecules: tumour necrosis factor receptor type 1-associated death domain (TRADD), Fas-associated protein with death domain (FADD) and receptor-interacting protein kinase (RIPK). The downstream caspase-10 enzyme activates apoptosis through a catalytic reaction with other caspases (including caspase-3), and activates growth and differentiation by interacting with NIK (NF-κB-inducing kinase) through its Death Effector Domains (DEDs) via the NF-κB pathway. The bottom part of the figure illustrates the presence of the premature small subunit (SSU, 18S or pre-40S) of nuclear ribosomal RNA and ribosomal proteins as well as the SSU associating proteins (LTV-1, EMP-1, TSR-1, RIOK-2, RIOK-3, DIM-1, PNO-1 and NOB-1) that associate with SSU (pre-40S) in the cytoplasm.
Paper: Flatworms have lost the right open reading frame kinase 3 gene during evolution. Bert Breugelmans, et al. Sci Rep. 2015;5:9417. PMC4894443, Figure 4
Pathway figure: Flatworms have lost the right open reading frame kinase 3 gene during evolution
